Data on one enzyme class from the literature (BRENDA) (part 1 of 2)
Reaction: S-adenosyl-L-methionine + adenine58 in tRNA = S-adenosyl-L-homocysteine + N1-methyladenine58 in tRNA

Reaction and mechanism:
- S-adenosyl-L-methionine + adenine58 in tRNA = S-adenosyl-L-homocysteine + N1-methyladenine58 in tRNA (TRM61 is the subunit that binds S-adenosyl-l-methionine and both subunits contribute to target tRNA binding, catalytic mechanism, overview); Saccharomyces cerevisiae [Qiu 2011]
- S-adenosyl-L-methionine + adenine58 in tRNA = S-adenosyl-L-homocysteine + N1-methyladenine58 in tRNA (two possible mechanisms for methyl transfer: (A) with deprotonation of the amino exocyclic group of the adenine ring and via the intermediate imino tautomer of m1A, (B) by direct transfer of the methyl, without intermediate, detailed overview); Thermus thermophilus [Degut 2016]

Natural substrates and products:
- 2 S-adenosyl-L-methionine + adenine58 in tRNA -> 2 S-adenosyl-L-homocysteine + N1-methyladenine58 in tRNA; Thermus thermophilus, Saccharomyces cerevisiae, Homo sapiens [Oerum 2017]
- 2 S-adenosyl-L-methionine + adenine58 in tRNALys3 -> 2 S-adenosyl-L-homocysteine + N1-methyladenine58 in tRNALys3; Saccharomyces cerevisiae, Homo sapiens [Oerum 2017]
- S-adenosyl-L-methionine + adenine58 in initiator tRNAMet -> S-adenosyl-L-homocysteine + N1-methyladenine58 in initiator tRNAMet; Saccharomyces cerevisiae [Anderson 2000]
- S-adenosyl-L-methionine + adenine58 in initiator tRNAMet -> S-adenosyl-L-homocysteine + N1-methyladenine58 in initiator tRNAMet (the Gcd10p–Gcd14p complex is required specifically at the initiation step of translation because of a strong requirement for 1-methyladenosine at position 58 (m1A58) in the processing and accumulation of initiator tRNAMet); Saccharomyces cerevisiae [Anderson 1998]
- S-adenosyl-L-methionine + adenine58 in tRNA -> S-adenosyl-L-homocysteine + N1-methyladenine58 in tRNA; Thermus thermophilus, Thermus thermophilus DSM 7039, Homo sapiens, Aquifex aeolicus, Saccharomyces cerevisiae, Saccharomyces cerevisiae ATCC 204508 [Degut 2016, Takuma 2015, Finer-Moore 2015, Kuratani 2014, Wang 2016]
- S-adenosyl-L-methionine + adenine58 in tRNA -> S-adenosyl-L-homocysteine + N1-methyladenine58 in tRNA (TRM6 and TRM61 which compose a tRNA m1A58 methyltransferase that methylates m1A58 in tRNAs, especially tRNAiMe); Saccharomyces cerevisiae [Qiu 2011]
- S-adenosyl-L-methionine + adenine58 in tRNA -> S-adenosyl-L-homocysteine + N1-methyladenine58 in tRNA (modification at the conserved nucleotide 58 in the TCC loop); Homo sapiens [Saikia 2010]
- S-adenosyl-L-methionine + adenine58 in tRNA -> S-adenosyl-L-homocysteine + N1-methyladenine58 in tRNA (tRNA m1A58 methyltransferase, TrmI, catalyzes the transfer of a methyl group from S-adenosyl-L-methionine to N1 of adenine 58 in the T-loop of tRNAs); Thermus thermophilus, Homo sapiens, Saccharomyces cerevisiae, Mycobacterium tuberculosis, Thermotoga maritima, Aquifex aeolicus, Pyrococcus abyssi [Guelorget 2011]
- S-adenosyl-L-methionine + adenine58 in tRNA3Lys -> S-adenosyl-L-homocysteine + N1-methyladenine58 in tRNA3Lys; Homo sapiens [Finer-Moore 2015]

Substrates and products:
- S-adenosyl-L-methionine + adenine58 in human tRNA3Lys -> S-adenosyl-L-homocysteine + N1-methyladenine58 in human tRNA3Lys; Homo sapiens [Ozanick 2005]
- S-adenosyl-L-methionine + adenine58 in initiator tRNAMet -> S-adenosyl-L-homocysteine + N1-methyladenine58 in initiator tRNAMet; Saccharomyces cerevisiae [Anderson 1998]
- S-adenosyl-L-methionine + adenine58 in initiator tRNAMet -> S-adenosyl-L-homocysteine + N1-methyladenine58 in initiator tRNAMet (purified Flag-tagged Gcd14p alone had no enzymatic activity and is severely impaired for tRNA-binding compared with the wild-type complex, suggesting that Gcd10p is required for tight binding of the tRNA substrate); Saccharomyces cerevisiae [Anderson 2000]
- S-adenosyl-L-methionine + adenine58 in tRNA -> S-adenosyl-L-homocysteine + N1-methyladenine58 in tRNA; Thermus thermophilus, Homo sapiens, Saccharomyces cerevisiae, Mycobacterium tuberculosis, Thermotoga maritima, Aquifex aeolicus, Pyrococcus abyssi [Barraud 2008, Guelorget 2011]
- S-adenosyl-L-methionine + adenine58 in tRNA -> S-adenosyl-L-homocysteine + N1-methyladenine58 in tRNA (adenine at position 58 is the most conserved nucleoside in tRNA and is located in the TpsiC loop); Saccharomyces cerevisiae [Qiu 2011]
- S-adenosyl-L-methionine + adenine58 in tRNA -> S-adenosyl-L-homocysteine + N1-methyladenine58 in tRNA (catalyzes the sitespecific formation of m1A at position 58 of the T-loop of tRNA in the absence of any other complementary protein); Thermus thermophilus, Thermus thermophilus HB27 / ATCC BAA-163 / DSM 7039 [Droogmans 2003]
- S-adenosyl-L-methionine + adenine58 in tRNA -> S-adenosyl-L-homocysteine + N1-methyladenine58 in tRNA (specific for the A58 position. Rv2118p does not methylate other positions in tRNA to any significant extent); Mycobacterium tuberculosis [Varshney 2004]
- S-adenosyl-L-methionine + adenine58 in tRNAGGUThr -> S-adenosyl-L-homocysteine + N1-methyladenine58 in tRNA (the tRNA from Thermus thermophilus, that contains C60 instead of U60, is poorly methylated. Nucleoside analysis of tRNAGGUThr from the wild-type strain indicates that less than 50% of tRNAGGUThr contain m1A58); Thermus thermophilus, Thermus thermophilus DSM 7039 [Takuma 2015]
- S-adenosyl-L-methionine + adenine58 in tRNAPhe -> S-adenosyl-L-homocysteine + N1-methyladenine58 in tRNAPhe (the Thermus thermophilus tRNAPhe transcript is methylated efficiently by the Thermus thermophilus enzyme, whereas the Saccharomyces cerevisiae tRNAPhe transcript is poorly methylated. Analysis of fourteen chimeric tRNA transcripts derived from these two tRNA reveals that enzyme TrmI recognized the combination of aminoacyl stem, variable region, and T-loop. TrmI methylates deltion transcripts still containing the aminoacyl stem, variable region, and T-arm. Positive sequence determinants are C56, purine 57, A58, and U60. Replacing A58 with inosine and 2-aminopurine completely abrogates methylation, demonstrating that the 6-amino group in A58 is recognized by enzyme TrmI); Thermus thermophilus, Thermus thermophilus DSM 7039 [Takuma 2015]
- S-adenosyl-L-methionine + adenine58 in yeast initiator tRNAMet -> S-adenosyl-L-homocysteine + N1-methyladenine58 in yeast initiator tRNAMet (no methylation of the A58U mutant of yeast initiator tRNA(Met)); Homo sapiens [Ozanick 2005]

Cofactors:
- S-adenosyl-L-methionine; Saccharomyces cerevisiae, Thermus thermophilus, Homo sapiens, Mycobacterium tuberculosis, Thermotoga maritima, Aquifex aeolicus, Pyrococcus abyssi [Qiu 2011, Guelorget 2011, Saikia 2010, Degut 2016, Takuma 2015, Finer-Moore 2015, Kuratani 2014, Oerum 2017]
- S-adenosyl-L-methionine (SAM is situated in a cleft on the surface of the C-terminal Rossmann-fold domain of TRM61. The interaction between TRM61 and SAM can be divided into three parts in accordance to the moieties of SAM. For the adenine moiety, the side-chain atom OD1 of Asp168 makes a hydrogen bond with the nitrogen N6 of the adenine. Modeling of the SAM binding site and a possible adenine-binding pocket of TRM6-TRM61); Saccharomyces cerevisiae [Wang 2016]

Inhibitors (-):
- methylation at A58 is not affected by the presence of ribothymidine at position 54; Mycobacterium tuberculosis [Varshney 2004]
- Mg2+ (1-10 mM, decrease in methylation rate. 95% inhibition at 10 mM); Mycobacterium tuberculosis [Varshney 2004]

KM:
- kinetics for diverse tRNAPhe variants, overview; Thermus thermophilus [Takuma 2015]
- thermodynamics; Saccharomyces cerevisiae [Wang 2016]
- 0.0000025 mM for adenine58 in initiator tRNAMet (pH 8.0, 30°C, purified FlagGcd10pyGcd14p complex); Saccharomyces cerevisiae [Anderson 2000]
- 0.00013 mM for adenine58 in tRNAPhe (pH 7.5-8.0, 55°C, wild-type Thermus thermophilus tRNAPhe as substrate); Thermus thermophilus [Takuma 2015]
- 0.005 mM for S-adenosyl-L-methionine (pH 8.0, 30°C, purified FlagGcd10pyGcd14p complex); Saccharomyces cerevisiae [Anderson 2000]

Function:
- catalytic mechanism of m1A58 specific RFM family member TrmI, overview. The conserved aspartate residue (Asp181) is essential for m1A58 MTase activity in Thermus thermophilus; Thermus thermophilus [Oerum 2017]
- crystal structure of the human m1A58 MTase in complex with tRNALys3 have not provided information on the correct mechanism, as the position of A58 in the active site resembles a methylated nucleobase in a product-complex; Homo sapiens [Oerum 2017]
- crystal structure of the human m1A58 MTase in complex with tRNALys3 have not provided information on the correct mechanism, as the position of A58 in the active site resembles a methylated nucleobase in a product-complex. tRNA undergoes large conformational changes during binding in which the D- and T-arm are separated. The T-loop contains the nucleobase to be modified (A58) and binds in the active site. The binding is stabilised by the formation of numerous hydrogen bonds with the C56 nucleobase and the sugar-phosphate backbone. A stabilising hydrogen bond is also formed between a phosphate O atom of C56 and a H atom of the exocyclic N6 atom of A58. No hydrogen bonds are observed between the protein complex and A58, and the orientation of this adenosine towards the bound S-adenosyl-L-homocysteine (SAH) resembles a methylated nucleobase. A conserved aspartate residue (Asp181) is found in close proximity to A58 and could serve as the catalytic base. The complex makes additional contacts with the tRNA substrate with binding of the acceptor stem to the N?terminal domain of the catalytic subunit Trm61, and binding of the T?stem/loop to an insert in the N?terminal domain of Trm6, not present in Trm61. The vast number of interactions with both complex subunits explain previous findings that both Trm6 and Trm61 are required for tRNA binding. The interactions between tRNA and Trm6 help orient A58 for catalysis and may contribute to target specificity, providing a role for the non?catalytic subunit Trm6 in activity; Saccharomyces cerevisiae [Oerum 2017]
- m1A58 MTase is composed of two subunits, a catalytic component, Trm61, and an RNA-binding component, Trm6. tRNAs bind across the dimer interface such that Trm6 from the opposing heterodimer brings A58 into the active site of Trm61. T-loop and D-loop are splayed apart showing how A58, normally buried in tRNA, becomes accessible for modification, mechanisms of modifying internal sites in folded tRNA, overview. 2Fold related tRNAs bind across the tetramer interface, active site structure analysis. m1A58 MTase uses induced fit to access its target base; Homo sapiens [Finer-Moore 2015]
- microarray method genomic approach to determine the presence of m1A58 hypomodified tRNAs, on the basis of their permissiveness in primer extension, in human cell lines, overview. A58 hypomodification affects stability and involvement of tRNAs in translation. No hypomodification of initiator-tRNAMet. The pattern of the m1A58 hypomodified tRNAs is similar in five human cell lines; Homo sapiens [Saikia 2010]
- recognition of tRNA substrate and structure of the catalytic pocket, overview. The flexibility of the N-terminal domain that is probably important to bind tRNA. Role of residue Y78 in stabilizing the conformation of the A58 ribose needed to hold substrate adenosine in the active site, and central role of residue D170 in binding the amino moiety of S-adenosyl-L-methionine and the exocyclic amino group of adenine; Thermus thermophilus [Degut 2016]
- two TRM6-TRM61 heterodimers assemble as a heterotetramer. Both TRM6 and TRM61 subunits comprise an N-terminal beta-barrel domain linked to a C-terminal Rossmann-fold domain. TRM61 functions as the catalytic subunit, containing a methyl donor (SAM) binding pocket. TRM6 diverges from TRM61, lacking the conserved motifs used for binding SAM. TRM6 cooperates with TRM61 forming an L-shaped tRNA binding regions. Target tRNA recognition and catalytic mechanism of the two component m1A58 tRNA methyl-transferase, overview; Saccharomyces cerevisiae [Wang 2016]
- evolution (TRM61 is the eukaryotic homologue of the bacterial and archaeal m1A58 tRNA methyl-transferase TrmI. Evolutionary relationship between TRM6 and TRM61, overview); Saccharomyces cerevisiae [Wang 2016]
- evolution (comparative structural analysis of TrmIs from archea, prokaryota, and eukaryota, overview); Thermus thermophilus, Homo sapiens, Saccharomyces cerevisiae, Mycobacterium tuberculosis, Thermotoga maritima, Aquifex aeolicus, Pyrococcus abyssi [Guelorget 2011]
- evolution (the N1-methyladenosine residue at position 58 of tRNA is found in the three domains of life); Aquifex aeolicus [Kuratani 2014]
- evolution (the m1A58 modification occurs on (cyt)tRNAs from all three domains of life and further in (mt)tRNAs. The enzyme belongs to the RFM class I methyltransferases. In eukaryotes, the m1A58 MTase located in the cytosol is composed of a catalytic protein unit from the Trm61 subfamily (Trm61A) and an RNA-binding protein unit from the Trm6 subfamily (Trm6). Trm6 and Trm61 share a common ancestor and arose via gene duplication and divergent evolution. The mitochondrial m1A58 MTase consists of a single protein from the Trm61 family (Trmt61B), which is a paralogue to Trm61A from the cytosolic complex); Saccharomyces cerevisiae [Oerum 2017]
- evolution (the m1A58 modification occurs on (cyt)tRNAs from all three domains of life and further in (mt)tRNAs. The enzyme belongs to the RFM class I methyltransferases. In eukaryotes, the m1A58 MTase located in the cytosol is composed of a catalytic protein unit from the Trm61 subfamily (Trm61A) and an RNA-binding protein unit from the Trm6 subfamily (Trm6). Trm6 and Trm61 share a common ancestor and arose via gene duplication and divergent evolution. The mitochondrial m1A58 MTase consists of a single protein from the Trm61 family (Trmt61B), which is a paralogue to Trm61A from the cytosolic complex. In mitochondria, MTase Trmt61B forms a tetramer, presumed to resemble the homotetramers of TrmI proteins. In support of a similar structural arrangement between Trmt61B and TrmI, a phylogenetic analysis confirmed a bacterial origin of the human protein); Homo sapiens [Oerum 2017]
- evolution (the m1A58 modification occurs on (cyt)tRNAs from all three domains of life and further in (mt)tRNAs. The m1A58 MTases belong to the RFM methyltransferase superfamily, class I. In archaea and bacteria, the m1A58 MTases belong to the TrmI subfamily and function without complex partners); Thermus thermophilus [Oerum 2017]
- malfunction (deletion of the MTase N1-methylation A58 in yeast produces non-viable cells); Saccharomyces cerevisiae [Oerum 2017]
- malfunction (inactivation of the Thermus thermophilus trmI gene results in a thermosensitive phenotype (growth defect at 80°C)); Thermus thermophilus [Droogmans 2003]
- malfunction (siRNA knockdown of either subunit of the m1A58-methyltransferase results in a slow-growth phenotype, and a marked increase in the amount of m1A58 hypomodified tRNAs. Most m1A58 hypomodified tRNAs can associate with polysomes in varying extents); Homo sapiens [Saikia 2010]
- malfunction (the absence of m1A from all tRNAs in Saccharomyces cerevisiae mutants lacking Gcd10p elicits severe defects in processing and stability of initiator methionine tRNA); Saccharomyces cerevisiae [Anderson 2000]
- malfunction (the lack of m1A58 in human tRNALys3 has been shown to be crucial for reverse transcription fidelity and efficiency of retroviruses like HIV-1. The lack of m1A58 results in an abnormal tRNAi structure, guiding it for degradation. This might explain why exclusion of this MTase by siRNA-mediated knockdown gives rise to a slow-growth phenotype in human cells); Homo sapiens [Oerum 2017]
- malfunction (the lack of the enzyme forming m1A58 leads to thermosensitivity in bacterial tRNAs); Thermus thermophilus [Oerum 2017]
- metabolism (in cytosolic (cyt) tRNA, the m1A modification occurs at five different positions (9, 14, 22, 57, and 58), two of which (9 and 58) are also found in mitochondrial (mt) tRNAs. In some cases, these modifications have been shown to increase tRNA structural stability and induce correct tRNA folding. Two enzyme families are responsible for formation of m1A at nucleotide position 9 and 58 in tRNA, tRNA binding, m1A mechanism, protein domain organisation and overall structures); Homo sapiens [Oerum 2017]
- metabolism (in cytosolic (cyt) tRNA, the m1A modification occurs at five different positions (9, 14, 22, 57, and 58), two of which (9 and 58) are also found in mitochondrial tRNAs. In some cases, these modifications have been shown to increase tRNA structural stability and induce correct tRNA folding. Two enzyme families are responsible for formation of m1A at nucleotide position 9 and 58 in tRNA, tRNA binding, m1A mechanism, protein domain organisation and overall structures); Saccharomyces cerevisiae [Oerum 2017]
- physiological function (N1-adenine58 methylation of initiator-tRNAMet is required for stabilizing this tRNA in human cells); Homo sapiens [Saikia 2010]
- physiological function (TRM6 and TRM61 compose a tRNA methyltransferase which catalyzes the methylation of the N1 of adenine at position 58 in tRNAs, especially initiator methionine tRNA. The TRM6-TRM61 complex is required specifically in the initiation step of translation because of a strong requirement for m1A58 in the processing and accumulation of tRNAiMet. It is also required for repression of translation of GCN4, a gene encoding a transcriptional activator of amino-acid biosynthetic enzymes, mRNA); Saccharomyces cerevisiae [Qiu 2011]
- physiological function (m1A58 modification of tRNA3Lys also has a role in replication of HIV in humans, human tRNA3 Lys is the primer for reverse transcription of HIV, the 3' end is complementary to the primer-binding site on HIV RNA. The complementarity ends at the 18th base, A58, which in tRNA3 Lys is modified to remove Watson-Crick pairing. tRNA m1A58 methyltransferase methylates N1 of A58, which is buried in the TPsiC-loop of tRNA, from cofactor S-adenosyl-L-methionine. This conserved tRNA modification is essential for stability of initiator tRNA); Homo sapiens [Finer-Moore 2015]
- physiological function (methylation of A58 is critical for maintaining the stability of initiator tRNAMet in yeast); Homo sapiens [Ozanick 2005]
- physiological function (role of the N1-methylation of tRNA adenosine-58 in adaptation of life to extreme temperatures); Thermus thermophilus [Droogmans 2003]
- physiological function (tRNA m1A58 methyltransferase catalyzes the transfer of a methyl group from S-adenosyl-L-methionine to N1 of adenine 58 in the T-loop of tRNAs); Mycobacterium tuberculosis [Guelorget 2011]
- physiological function (tRNA m1A58 methyltransferase catalyzes the transfer of a methyl group from S-adenosyl-L-methionine to N1 of adenine 58 in the T-loop of tRNAs, a modification, that is essential for cell growth at high temperatures); Thermus thermophilus, Thermotoga maritima, Aquifex aeolicus, Pyrococcus abyssi [Guelorget 2011]
- physiological function (tRNA m1A58 methyltransferase catalyzes the transfer of a methyl group from S-adenosyl-L-methionine to N1 of adenine 58 in the T-loop of tRNAs, a modification, that is essential for cell growth in yeast); Homo sapiens, Saccharomyces cerevisiae [Guelorget 2011]
- physiological function (the Gcd10p–Gcd14p complex is required specifically at the initiation step of translation because of a strong requirement for 1-methyladenosine at position 58 (m1A58) in the processing and accumulation of initiator tRNAMet); Saccharomyces cerevisiae [Anderson 1998]
- physiological function (the N1 methylation of adenine at position 58 (m1A58) of tRNA is an important post-transcriptional modification, which is vital for maintaining the stability of the initiator methionine tRNAiMet. Adenine at position 58 (A58) located in the T-loop is one of the most conserved nucleosides in tRNA. In eukaryotes, this modification is performed by the TRM6-TRM61 holoenzyme, molecular mechanism that underlies the cooperation of TRM6 and TRM61 in the methyl transfer reaction, overview); Saccharomyces cerevisiae [Wang 2016]
- physiological function (the N1-methyladenosine residue at position 58 of tRNA is found in the three domains of life, and contributes to the stability of the three-dimensional L-shaped tRNA structure. In thermophilic bacteria, this modificationis important for thermal adaptation, and is catalyzed by thetRNA m1A58 methyltransferase TrmI, using S-adenosyl-L-methionine as the methyl donor); Aquifex aeolicus [Kuratani 2014]
- physiological function (the m1A58 modifications have both been linked to structural stability and/or correct folding of the tRNA and is related to structural thermostability of tRNA, role of m1A58 in tRNAi structure stability. The initiator tRNA from eukaryotes (tRNAi) has a conserved A-rich T-loop (A54, A58, and A69), a conserved A20 and a shorter-than-average D-loop (seven nucleobases). These features cluster in the corner of the L-shaped tRNA and the structure is maintained by a dense network f hydrogen bonds between the conserved adenines. In this network, A58 forms hydrogen bonds to A54 and A60); Homo sapiens [Oerum 2017]
- physiological function (the m1A58 modifications have both been linked to structural stability and/or correct folding of the tRNA and is related to structural thermostability of tRNA, role of m1A58 in tRNAi structure stability. m1A58 is important for maturation of the initiator tRNAMet from yeast. The initiator tRNA from eukaryotes (tRNAi) has a conserved A-rich T-loop (A54, A58, and A69), a conserved A20 and a shorter-than-average D-loop (seven nucleobases). These features cluster in the corner of the L-shaped tRNA and the structure is maintained by a dense network of hydrogen bonds between the conserved adenines. In this network, A58 forms hydrogen bonds to A54 and A60); Saccharomyces cerevisiae [Oerum 2017]
- physiological function (the m1A58 modifications have both been linked to structural stability and/or correct folding of the tRNA and is related to structural thermostability of tRNA. The combination of m1A58 with two other post-transcriptional modifications (Gm18 and m5s2U54) increases the melting temperature of tRNAs from Thermus thermophilus by approximately 10°C compared to the unmodified transcript); Thermus thermophilus [Oerum 2017]

Localisation:
- cytosol (two subunits Trm6-Trm61); Saccharomyces cerevisiae, Homo sapiens [Oerum 2017]
- mitochondrion (only subunit Trm61); Saccharomyces cerevisiae, Homo sapiens [Oerum 2017]
- nucleus; Saccharomyces cerevisiae [Anderson 1998]
- nucleus (TRM6-TRM61 complex); Saccharomyces cerevisiae [Qiu 2011]

Source tissue:
- breast cancer cell; Homo sapiens [Saikia 2010]
- HEK-293T cell; Homo sapiens [Saikia 2010]
- HeLa cell; Homo sapiens [Saikia 2010]
- MCF-10A cell; Homo sapiens [Saikia 2010]
- MDA-MB-231 cell; Homo sapiens [Saikia 2010]
- neuroblastoma cell (from adrenal gland); Homo sapiens [Saikia 2010]

Variants:
- mutations in the predicted AdoMet-binding domain destroyed GCD14 function in vivo and (m1A)MTase activity in vitro; Saccharomyces cerevisiae [Anderson 2000]
- siRNA knockdown of m1A58 methyltransferase subunits TRM6 or TRM61; Homo sapiens [Saikia 2010]
- the human homologue of the yeast tRNA m1A58 methyltransferase is identified through amino acid sequence identity and complementation of the yeast temperature-sensitive TRM6 andTRM61 mutant phenotypes27. When co-expressed in yeast, the Homo sapiens TRM6-TRM61 catalyzes the in vitro methyl transfer reaction for both the yeast initiator tRNAi Met and human tRNA3Lys27; Saccharomyces cerevisiae [Wang 2016]
- the reduced m1A levels observed in vivo and the lack of Mtase activity seen in vitro result from the inability of trm6-416, trm6-420, trm6-504, trm61-255 and trm6-416/trm61-255 mutants to effectively bind their tRNA substrate; Saccharomyces cerevisiae [Ozanick 2007]
- D170A (site-directed mutagenesis, mutation of a conserved active site residue); Thermus thermophilus [Degut 2016]
- Y194A (site-directed mutagenesis, crystallization assays of TrmI Y194A lead to poorly diffracting crystals); Thermus thermophilus [Degut 2016]
- Y78A (site-directed mutagenesis, mutation of a conserved active site residue. The structure of TrmI Y78A catalytic domain is unmodified regarding the binding of the SAM co-factor and the conformation of residues potentially interacting with the substrate adenine, as compared to the wild-type structure. The structure of the D170A mutant shows a flexible active site with one loop occupying in part the place of the co-factor and the second loop moving at the entrance to the active site); Thermus thermophilus [Degut 2016]

Enzyme: EC 2.1.1.220: tRNA (adenine58-N1)-methyltransferase.
Class: Transferases > Transferring one-carbon groups > Methyltransferases
Synonyms: Gcd10p, Gcd10p-Gcd14p, Gcd10pyGcd14p complex, Gcd14p, m1A58 MTase, m1A58 tRNA methyltransferase, m1A58-methyltransferase, m1A58MTase, Rv2118c, Rv2118p, TRm61p, TRm6p, TrmI, tRNA (m1A58) methyltransferase, tRNA (m1A58) MTase, tRNA m1A58 methyltransferase
MetaCyc pathways: tRNA methylation (yeast)
Protein:
- Mycobacterium tuberculosis, Aquifex aeolicus, Pyrococcus abyssi, Saccharomyces cerevisiae, Thermotoga maritima, Thermus thermophilus [Varshney 2004, Guelorget 2011]
- gene TRM61 encoding subunit TrmI-61; Homo sapiens [Guelorget 2011]
- genes GCD10 and GCD14 encode TRM6 and TRM61, respectively; Saccharomyces cerevisiae [Qiu 2011]
- subunits TRM6 or TRM61; Homo sapiens [Saikia 2010]
- aq_311 (O66653) (gene aq_311); Aquifex aeolicus [Kuratani 2014]
- GCD10 (P41814), GCD14 (P46959) (subunits Trm6 and Trm61); Saccharomyces cerevisiae, Saccharomyces cerevisiae ATCC 204508 [Wang 2016]
- GCD10 (P41814), GCD14 (P46959) (subunits Trm6 and Trm61,or GCD10 and GCD14, respectively); Saccharomyces cerevisiae [Oerum 2017]
- GCD14 (P46959), GCD10 (P41814) (P46959: subunit Gcd14p (catalytic subunit), P41814: subunit Gcd10p (non-catalytic subunit)); Saccharomyces cerevisiae [Anderson 2000, Anderson 1998, Ozanick 2007]
- trmI (P9WFZ1); Mycobacterium tuberculosis, Mycobacterium tuberculosis H37Rv [Gupta 2001]
- trmI (Q8GBB2); Thermus thermophilus, Thermus thermophilus HB27 / ATCC BAA-163 / DSM 7039 [Droogmans 2003, Barraud 2008, Oerum 2017]
- trmI (Q8GBB2) (HB27); Thermus thermophilus, Thermus thermophilus DSM 7039 [Degut 2016, Takuma 2015]
- TRMT6 (Q9UJA5), TRMT61A (Q96FX7), TRMT61B (Q9BVS5) (subunits Trm6, Trm61A and Trm61B); Homo sapiens [Oerum 2017]
- TRMT61A (Q96FX7); Homo sapiens [Finer-Moore 2015]
- TRMT61A (Q96FX7), TRMT6 (Q9UJA5) (Q96FX7: subunit Trm61p (catalytic subunit), Q9UJA5: subunit Trm6p (non-catalytic subunit)); Homo sapiens [Ozanick 2005]

References:
[Anderson 2000] Anderson, J.; Phan, L.; Hinnebusch, A.G. The Gcd10p/Gcd14p complex is the essential two-subunit tRNA(1-methyladenosine) methyltransferase of Saccharomyces cerevisiae (2000), Proc. Natl. Acad. Sci. USA, 97, 5173-5178.
[Droogmans 2003] Droogmans, L.; Roovers, M.; Bujnicki, J.M.; Tricot, C.; Hartsch, T.; Stalon, V.; Grosjean, H. Cloning and characterization of tRNA (m1A58) methyltransferase (TrmI) from Thermus thermophilus HB27, a protein required for cell growth at extreme temperatures (2003), Nucleic Acids Res., 31, 2148-2156.
[Varshney 2004] Varshney, U.; Ramesh, V.; Madabushi, A.; Gaur, R.; Subramanya, H.S.; RajBhandary, U.L. Mycobacterium tuberculosis Rv2118c codes for a single-component homotetrameric m1A58 tRNA methyltransferase (2004), Nucleic Acids Res., 32, 1018-1027.
[Barraud 2008] Barraud, P.; Golinelli-Pimpaneau, B.; Atmanene, C.; Sanglier, S.; Van Dorsselaer, A.; Droogmans, L.; Dardel, F.; Tisne, C. Crystal structure of Thermus thermophilus tRNA m1A58 methyltransferase and biophysical characterization of its interaction with tRNA (2008), J. Mol. Biol., 377, 535-550.
[Anderson 1998] Anderson, J.; Phan, L.; Cuesta, R.; Carlson, B.A.; Pak, M.; Asano, K.; Björk, G.R.; Tamame, M.; Hinnebusch, A.G. The essential Gcd10p-Gcd14p nuclear complex is required for 1-methyladenosine modification and maturation of initiator methionyl-tRNA (1998), Genes Dev., 12, 3650-3662.
[Gupta 2001] Gupta, A.; Kumar, P.H.; Dineshkumar, T.K.; Varshney, U.; Subramanya, H.S. Crystal structure of Rv2118c: an AdoMet-dependent methyltransferase from Mycobacterium tuberculosis H37Rv (2001), J. Mol. Biol., 312, 381-391.
[Ozanick 2007] Ozanick, S.G. Bujnicki, J.M.; Sem, D.S.; Anderson, J.T.: Conserved amino acids in each subunit of the heteroligomeric tRNA m1A58 Mtase from Saccharomyces cerevisiae contribute to tRNA binding (2007), Nucleic Acids Res., 35, 6808-6819.
[Ozanick 2005] Ozanick, S.; Krecic, A.; Andersland, J.; Anderson, J.T. The bipartite structure of the tRNA m1A58 methyltransferase from S. cerevisiae is conserved in humans (2005), RNA, 11, 1281-1290.
[Qiu 2011] Qiu, X.; Huang, K.; Ma, J.; Gao, Y. Crystallization and preliminary X-ray diffraction crystallographic study of tRNA m1A58 methyltransferase from Saccharomyces cerevisiae (2011), Acta Crystallogr. Sect. F, 67, 1448-1450.
[Guelorget 2011] Guelorget, A.; Barraud, P.; Tisne, C.; Golinelli-Pimpaneau, B. Structural comparison of tRNA m(1)A58 methyltransferases revealed different molecular strategies to maintain their oligomeric architecture under extreme conditions (2011), BMC Struct. Biol., 11, 48.
[Saikia 2010] Saikia, M.; Fu, Y.; Pavon-Eternod, M.; He, C.; Pan, T. Genome-wide analysis of N1-methyl-adenosine modification in human tRNAs (2010), RNA, 16, 1317-1327.
[Degut 2016] Degut, C.; Ponchon, L.; Folly-Klan, M.; Barraud, P.; Tisne, C. The m1A58 modification in eubacterial tRNA: An overview of tRNA recognition and mechanism of catalysis by TrmI (2016), Biophys. Chem., 210, 27-34.
[Takuma 2015] Takuma, H.; Ushio, N.; Minoji, M.; Kazayama, A.; Shigi, N.; Hirata, A.; Tomikawa, C.; Ochi, A.; Hori, H. Substrate tRNA recognition mechanism of eubacterial tRNA (m1A58) methyltransferase (TrmI) (2015), J. Biol. Chem., 290, 5912-5925.
[Finer-Moore 2015] Finer-Moore, J.; Czudnochowski, N.; OConnell, J.I.; Wang, A.; Stroud, R. Crystal structure of the human tRNA m1A58 methyltransferase-tRNA3 Lys complex: Refolding of Substrate tRNA Allows Access to the Methylation Target (2015), J. Mol. Biol., 427, 3862-3876.
[Kuratani 2014] Kuratani, M.; Yanagisawa, T.; Ishii, R.; Matsuno, M.; Si, S.Y.; Katsura, K.; Ushikoshi-Nakayama, R.; Shibata, R.; Shirouzu, M.; Bessho, Y.; Yokoyama, S. Crystal structure of tRNA m1A58 methyltransferase TrmI from Aquifex aeolicus in complex with S-adenosyl-L-methionine (2014), J. Struct. Funct. Genomics, 15, 173-180.
[Oerum 2017] Oerum, S.; Degut, C.; Barraud, P.; Tisne, C. m1A Post-transcriptional modification in tRNAs (2017), Biomolecules, 7, 20 .
[Wang 2016] Wang, M.; Zhu, Y.; Wang, C.; Fan, X.; Jiang, X.; Ebrahimi, M.; Qiao, Z.; Niu, L.; Teng, M.; Li, X. Crystal structure of the two-subunit tRNA m(1)A58 methyltransferase TRM6-TRM61 from Saccharomyces cerevisiae (2016), Sci. Rep., 6, 32562 .